Receptor: PCDHB14
Organism: Homo sapiens
Protein name: Protocadherin beta-14

Ligands in cell-cell communication lists:
PCDHB14 (Protocadherin beta-14): listed by CellChatDB v2, ConnectomeDB2025; PCDH signalling; cell-cell contact; inferred from the human pair; PMID 35253643, 32694982, 25171406